MNXR206488: reaction in the MetaNetX namespace

Reaction: alpha-D-ribose 1-phosphate + (E)-5-(2-Bromovinyl)Uracil = Sorivudine + phosphate
Mass and charge balanced.
Compounds:
- alpha-D-ribose 1-phosphate (MNXM1103205; chebi:57720), C5H9O8P, charge -2, SMILES O=P([O-])([O-])O[C@H]1O[C@H](CO)[C@@H](O)[C@H]1O
- (E)-5-(2-Bromovinyl)Uracil (MNXM1560570; vmhM:bvu), C6H5BrN2O2, charge 0, SMILES OC1=NC=C(/C=C/Br)C(O)=N1
- Sorivudine (MNXM82499; chebi:32152), C11H13BrN2O6, charge 0, SMILES O=C1NC(=O)N([C@@H]2O[C@H](CO)[C@@H](O)[C@@H]2O)C=C1/C=C/Br
- phosphate (MNXM9; chebi:43474), HO4P, charge -2, SMILES [H]OP(=O)([O-])[O-]

The same reaction in each source database:
- VMH PYNP_SRV: hydrogenphosphate + Sorivudine => alpha-D-Ribose 1-phosphate + (E)-5-(2-Bromovinyl)Uracil
